# SO4705 regulon

Organism: Shewanella halifaxensis HAW-EB4
Source: RegPrecise 3
Regulator type: Transcription factor
Regulation mode: repressor
Size: 2 genes in 2 operons
Method: comparative genomics reconstruction; positions are relative to the first gene's start codon

Regulated operons:
Operon SO4705
  Site: TTGTAGTCTAGTGTAAATTTTATTACAA at -65 (score 6.9)
  SO4705 (Shal_2297): transcriptional regulator, XRE family
Operon SO4706
  Site: TTGTAATAAAATTTACACTAGACTACAA at -113 (score 6.9)
  SO4706 (Shal_2296): Malate synthase-related protein

Regulator family: XRE
Regulator locus tag: Shal_2297
Regulog: SO4705 - Shewanellaceae
